Candidate Homo sapiens genes, from OCR of the figure and alias matching: TNF, TRAF2, TRADD, SHARPIN, TAB2, TAB3, RELA

Caption: A proposed mechanistic model on how SHARPIN regulates TNF-induced NF-κB activation through linear ubiquitination-mediated mechanisms. TNF ligation induces TNFR1 trimerization and promotes the assembly of a multiprotein complex named TNF-RSC (TNF receptor signalling complex), which is composed of adaptor protein TRADD, TRAF2/5 and E3 ubiquitin ligases cIAP1/2. The signalling transduction then bifurcates into ‘TNFR-Lys63 Ub’ and ‘TNFR-linear Ub’ branches that are dependent upon different ubiquitin-dependent regulatory strategies. The first downstream ‘TNFR-Lys63 Ub’ cascade utilizes the E3 ligases cIAP1/2 to catalyse the formation of Lys63-linked ubiquitin chains to RIP1, which recruits and brings in spatial proximity the two kinase complexes TAK1-TAB2/3 and NEMO-IKKα-IKKβ. The activated kinase TAK1 then phosphorylates IKKα, which further phosphorylates IκBα to promote its proteasomal degradation. The other downstream ‘TNFR-linear Ub’ cascade employs linear ubiquitin chain-dependent mechanisms. TNF-RSC can function as a platform to attract LUBAC components, including HOIL1, HOIP and SHARPIN. LUBAC induces the formation of the linear ubiquitin chain to NEMO, which in turn recruits the kinase complex TAK1-TAB2/3. TAK1 then phosphorylates and activates the IKK complex similar to the ‘TNFR-Lys63 Ub’ pathway. Both ‘TNFR-Lys63 Ub’ and ‘TNFR-Linear Ub’ cascades converge at the IκBα-RELA-p50 complex that migrates into the nucleus for downstream gene activation after IκBα release and degradation.
Paper: SHARPIN is a key regulator of immune and inflammatory responses. Zhe Wang, et al. J Cell Mol Med. 2012 Oct;16(10):2271-2279. PMC3402681, Fig 1
Pathway figure: Proposed mechanistic model on how SHARPIN regulates TNF-induced NFKB activation through linear ubiquitination-mediated mechanisms
